MNXR206487: reaction in the MetaNetX namespace

Reaction: 2 alpha-D-ribose 1-phosphate (MNXM1103205) + 2 (E)-5-(2-Bromovinyl)Uracil (MNXM1560570) = 2 brivudine (MNXM44710) + O2 (MNXM735438) + 2 phosphate (MNXM9)
Mass and charge balanced.
Compounds:
- alpha-D-ribose 1-phosphate (MNXM1103205; chebi:57720), C5H9O8P, charge -2, SMILES O=P([O-])([O-])O[C@H]1O[C@H](CO)[C@@H](O)[C@H]1O
- (E)-5-(2-Bromovinyl)Uracil (MNXM1560570; vmhM:bvu), C6H5BrN2O2, charge 0, SMILES OC1=NC=C(/C=C/Br)C(O)=N1
- brivudine (MNXM44710; chebi:47278), C11H13BrN2O5, charge 0, SMILES O=C1NC(=O)N([C@H]2C[C@H](O)[C@@H](CO)O2)C=C1/C=C/Br
- O2 (MNXM735438; chebi:15379), O2, charge 0, SMILES O=O
- phosphate (MNXM9; chebi:43474), HO4P, charge -2, SMILES [H]OP(=O)([O-])[O-]

The same reaction in each source database:
- VMH PYNP_BRV: O2 + 2 hydrogenphosphate + 2 Brivudine => 2 alpha-D-Ribose 1-phosphate + 2 (E)-5-(2-Bromovinyl)Uracil
